Curated model of A. baumannii ATCC 19606 (BioModels MODEL2406250008): Tryptophan metabolism; rn00630 Glyoxylate and dicarboxylate metabolism; rn01100 Metabolic pathways
Organism: Acinetobacter baumannii ATCC 19606 = CIP 70.34 = JCM 6841
1 reaction and 1 gene.

1. N-Formyl-L-kynurenine amidohydrolase (R01959), EC 3.5.1.9
   H2O + L-Formylkynurenine <=> Formate + L-Kynurenine  (cytoplasm)
   Genes: PROKKA_02671